Compound: L-2-Aminoadipate 6-semialdehyde
KEGG compound C04076
Also called: 2-Aminoadipate 6-semialdehyde; L-Allysine; Allysine; (S)-2-Amino-6-oxohexanoate

Properties:
  Formula: C6H11NO3
  Exact mass: 145.0739
  Mol weight: 145.16

Reactions:
  L-Lysine + NAD+ + H2O <=> L-2-Aminoadipate 6-semialdehyde + NADH + Ammonia + H+ (R00446, EC 1.4.1.18)
  L-Lysine + Pyruvate <=> L-2-Aminoadipate 6-semialdehyde + L-Alanine (R00453, EC 2.6.1.71)
  L-Lysine + 2-Oxoglutarate <=> L-2-Aminoadipate 6-semialdehyde + L-Glutamate (R00457, EC 2.6.1.36)
  N6-(L-1,3-Dicarboxypropyl)-L-lysine + NAD+ + H2O <=> L-Glutamate + L-2-Aminoadipate 6-semialdehyde + NADH + H+ (R02313, EC 1.5.1.9)
  N6-(L-1,3-Dicarboxypropyl)-L-lysine + NADP+ + H2O <=> L-Glutamate + L-2-Aminoadipate 6-semialdehyde + NADPH + H+ (R02315, EC 1.5.1.10)
  (S)-2,3,4,5-Tetrahydropyridine-2-carboxylate + H2O <=> L-2-Aminoadipate 6-semialdehyde (R02317, EC 1.2.1.31, 1.4.1.18)
  L-2-Aminoadipate 6-semialdehyde + NAD+ + H2O <=> L-2-Aminoadipate + NADH + H+ (R03102, EC 1.2.1.31)
  L-2-Aminoadipate 6-semialdehyde + NADP+ + H2O <=> L-2-Aminoadipate + NADPH + H+ (R03103, EC 1.2.1.31)
  alpha-Aminoadipoyl-S-acyl enzyme + NADPH + H+ <=> L-2-Aminoadipate 6-semialdehyde + Holo-Lys2 + NADP+ (R04390, EC 1.2.1.95)
  L-Lysine + Oxygen + H2O <=> L-2-Aminoadipate 6-semialdehyde + Hydrogen peroxide + Ammonia (R07598, EC 1.4.3.20)
  N6-(L-1,3-Dicarboxypropyl)-L-lysine + H2O + Oxygen <=> L-2-Aminoadipate 6-semialdehyde + L-Glutamate + Hydrogen peroxide (R09495, EC 1.5.3.18)
  5-Phosphooxy-L-lysine + H2O <=> L-2-Aminoadipate 6-semialdehyde + Ammonia + Orthophosphate (R10270, EC 4.2.3.134)
  L-Lysine + 8-Amino-7-oxononanoate <=> L-2-Aminoadipate 6-semialdehyde + 7,8-Diaminononanoate (R10699, EC 2.6.1.105)
  L-2-Aminoadipate 6-semialdehyde + NADP+ + AMP + Diphosphate <=> L-2-Aminoadipate + NADPH + H+ + ATP (R11679, EC 1.2.1.95)
  L-2-Aminoadipate 6-semialdehyde <=> L-2-Aminoadipate (R13037)

Pathways:
  Lysine biosynthesis (map00300)
  Lysine degradation (map00310)
  Tropane, piperidine and pyridine alkaloid biosynthesis (map00960)
  Biosynthesis of plant secondary metabolites (map01060)
  Biosynthesis of alkaloids derived from ornithine, lysine and nicotinic acid (map01064)
  Metabolic pathways (map01100)
  Biosynthesis of secondary metabolites (map01110)
  Microbial metabolism in diverse environments (map01120)
  Biosynthesis of amino acids (map01230)

Modules:
  Lysine biosynthesis, AAA pathway, 2-oxoglutarate => 2-aminoadipate => lysine (M00030)
  Lysine degradation, lysine => saccharopine => acetoacetyl-CoA (M00032)
  Lysine degradation, bacteria, L-lysine => D-lysine => succinate (M00960)

Cross-references:
  PubChem: 6771
  ChEBI: 17917
  J-GLOBAL: J1.136.598A
